Cisplatin (part 5 of 34)
Homo sapiens, Comparative Toxicogenomics Database, MeSH D002945

- [PRKACA results in increased phosphorylation of BAD protein] which results in decreased susceptibility to Cisplatin (PMID 21849418)
- Y 27632 inhibits the reaction [Cisplatin results in increased expression of BAD mRNA] (PMID 20878077)
- [Cisplatin co-treated with Panobinostat] affects the expression of BAG5 mRNA (PMID 21791302)
- [Piroxicam co-treated with Cisplatin] results in decreased expression of BAG6 mRNA (PMID 21858171)
- [Cisplatin co-treated with jinfukang] results in increased expression of BAIAP3 mRNA (PMID 27392435)
- BAK1 protein results in increased susceptibility to Cisplatin (PMID 17688235)
- CAPN1 protein affects the reaction [Cisplatin results in increased cleavage of BAK1 protein] (PMID 35525317)
- CAPN2 protein affects the reaction [Cisplatin results in increased cleavage of BAK1 protein] (PMID 35525317)
- [Cisplatin co-treated with fisetin] results in increased expression of BAK1 protein (PMID 21216935)
- [Cisplatin results in decreased susceptibility to Cisplatin] which results in increased expression of BAK1 mRNA (PMID 30871063)
- ING4 protein promotes the reaction [Cisplatin results in increased expression of BAK1 protein] (PMID 21052098)
- [SLC39A8 protein affects the susceptibility to Cisplatin] which affects the expression of BAK1 protein (PMID 30342059)
- [Cisplatin co-treated with jinfukang] results in decreased expression of BARD1 mRNA (PMID 27392435)
- [Cisplatin co-treated with Panobinostat] affects the expression of BATF3 mRNA (PMID 21791302)
- 6-hydroxy-2,5,7,8-tetramethylchroman-2-carboxylic acid inhibits the reaction [Cisplatin results in increased expression of BAX protein] (PMID 37497868)
- [acetyl-11-ketoboswellic acid co-treated with Cisplatin] results in increased expression of BAX protein (PMID 32562082)
- Acetylcysteine inhibits the reaction [[Berberine co-treated with Cisplatin] results in increased expression of BAX protein] (PMID 36070022)
- Acetylcysteine inhibits the reaction [Cisplatin results in increased expression of and results in increased activity of BAX protein] (PMID 17574045)
- Acetylcysteine inhibits the reaction [Cisplatin results in increased expression of BAX protein] (PMID 15496615)
- [andrographolide co-treated with Cisplatin] results in increased expression of BAX mRNA (PMID 24563380)
- andrographolide promotes the reaction [Cisplatin results in increased expression of BAX protein] (PMID 24563380)
- astilbin inhibits the reaction [Cisplatin results in increased expression of BAX protein] (PMID 29471006)
- BAX results in decreased susceptibility to Cisplatin (PMID 21849418)
- BCL2 protein inhibits the reaction [Cisplatin affects the localization of BAX protein] (PMID 16009487)
- [Berberine co-treated with Cisplatin] results in increased expression of BAX protein (PMID 36070022)
- beta-solamarine promotes the reaction [Cisplatin results in increased expression of BAX protein] (PMID 17619073)
- CAPN1 protein affects the reaction [Cisplatin results in increased cleavage of BAX protein] (PMID 35525317)
- CAPN2 protein affects the reaction [Cisplatin results in increased cleavage of BAX protein] (PMID 35525317)
- Carbidopa inhibits the reaction [Cisplatin results in increased expression of BAX protein] (PMID 34560070)
- CDKN1A protein affects the reaction [[acetyl-11-ketoboswellic acid co-treated with Cisplatin] results in increased expression of BAX protein] (PMID 32562082)
- CDKN1A protein affects the reaction [Cisplatin results in increased expression of BAX protein] (PMID 32562082)
- [[Chlorpyrifos co-treated with decamethrin co-treated with polymarcine co-treated with Glyphosate] results in decreased susceptibility to Cisplatin] which results in decreased expression of BAX mRNA (PMID 32800223)
- [[Chlorpyrifos co-treated with decamethrin co-treated with polymarcine co-treated with Glyphosate] results in decreased susceptibility to Cisplatin] which results in decreased expression of BAX protein (PMID 32800223)
- [[Cisplatin co-treated with 2,5,7,8-tetramethyl-2R-(4R,8R,12-trimethyltridecyl)chroman-6-yloxy acetic acid] results in increased expression of TP73 protein] which results in increased expression of BAX mRNA (PMID 21214929)
- [[Cisplatin co-treated with 2,5,7,8-tetramethyl-2R-(4R,8R,12-trimethyltridecyl)chroman-6-yloxy acetic acid] results in increased expression of TP73 protein] which results in increased expression of BAX protein (PMID 21214929)
- [Cisplatin co-treated with chrysin] results in increased expression of BAX protein (PMID 25770930)
- [Cisplatin co-treated with Deferoxamine] results in increased expression of BAX protein (PMID 34126102)
- [Cisplatin co-treated with Etoposide] affects the localization of BAX protein (PMID 18676776)
- [Cisplatin co-treated with hesperetin] results in decreased expression of BAX protein (PMID 31153982)
- [Cisplatin co-treated with Roflumilast] results in increased expression of BAX mRNA (PMID 33757793)
- [Cisplatin co-treated with TP73 protein] results in increased expression of BAX protein (PMID 20100536)
- Cisplatin promotes the reaction [2,2-bis(hydroxymethyl)-1-azabicyclo(2,2,2,)octan-3-one results in increased expression of BAX mRNA] (PMID 21109480)
- Cisplatin promotes the reaction [BAX protein binds to BAX protein] (PMID 20145152)
- Cisplatin promotes the reaction [Metformin results in increased expression of BAX protein] (PMID 21388661)
- Cisplatin promotes the reaction [nutlin 3 results in increased expression of BAX mRNA] (PMID 21109480)
- Cisplatin promotes the reaction [Roflumilast results in increased expression of BAX mRNA] (PMID 33757793)
- Cisplatin promotes the reaction [Roflumilast results in increased expression of BAX protein] (PMID 33757793)
- Cisplatin promotes the reaction [SC-66 compound results in increased expression of BAX protein] (PMID 34687144)
- Cisplatin promotes the reaction [TP53 protein results in increased expression of BAX] (PMID 21552291)
- [Cisplatin results in decreased susceptibility to Cisplatin] which results in decreased expression of BAX protein (PMID 21130731)
- [Cisplatin results in decreased susceptibility to Cisplatin] which results in increased expression of BAX mRNA (PMID 30871063)
- Cisplatin results in increased expression of and results in decreased localization of BAX protein (PMID 22285227)
- Cisplatin results in increased expression of and results in increased activity of BAX protein (PMID 17574045)
- CITED2 mutant form promotes the reaction [Cisplatin results in increased expression of BAX protein] (PMID 21660965)
- [CITED2 results in decreased susceptibility to Cisplatin] which results in decreased expression of BAX protein (PMID 21660965)
- GJA1 protein affects the reaction [Cisplatin results in increased expression of BAX protein] (PMID 34785303)
- Hemin promotes the reaction [Cisplatin results in increased expression of BAX protein] (PMID 27815112)
- ING4 protein promotes the reaction [Cisplatin results in increased expression of BAX protein] (PMID 21052098)
- Inositol inhibits the reaction [Cisplatin results in increased expression of BAX protein] (PMID 37863467)
- madecassoside inhibits the reaction [Cisplatin results in increased expression of BAX mRNA] (PMID 37087747)
- Melatonin inhibits the reaction [Cisplatin affects the expression of BAX protein] (PMID 24799992)
- [MIR205 mRNA results in increased susceptibility to Cisplatin] which results in increased expression of BAX protein (PMID 29464002)
- [MIR342 mRNA results in increased susceptibility to Cisplatin] which results in increased expression of BAX protein (PMID 29464002)
- MIR630 mRNA inhibits the reaction [Cisplatin promotes the reaction [BAX protein binds to BAX protein]] (PMID 20145152)
- MIR630 mRNA inhibits the reaction [Cisplatin results in increased expression of BAX protein] (PMID 20145152)
- Nicotine inhibits the reaction [[Cisplatin co-treated with Etoposide] affects the localization of BAX protein] (PMID 18676776)
- Noscapine promotes the reaction [Cisplatin results in increased expression of BAX protein] (PMID 20674069)
- Omeprazole inhibits the reaction [Cisplatin results in increased expression of BAX protein] (PMID 30452898)
- pifithrin inhibits the reaction [Cisplatin results in increased expression of BAX protein] (PMID 21660965)
- pifithrin inhibits the reaction [CITED2 mutant form promotes the reaction [Cisplatin results in increased expression of BAX protein]] (PMID 21660965)
- PLK1 protein inhibits the reaction [Cisplatin results in increased expression of BAX mRNA] (PMID 20655883)
- [Quercetin co-treated with Cisplatin] results in increased expression of BAX protein (PMID 16082193)
- [Quercetin results in increased susceptibility to Cisplatin] which results in increased expression of BAX protein (PMID 16619537)
- RASAL2 protein inhibits the reaction [Cisplatin results in increased expression of BAX protein] (PMID 34826200)
- Roflumilast promotes the reaction [Cisplatin results in increased expression of BAX protein] (PMID 33757793)
- Ropivacaine promotes the reaction [Cisplatin results in increased expression of BAX protein] (PMID 39053794)
- rosamultin inhibits the reaction [Cisplatin results in increased expression of BAX protein] (PMID 34533242)
- [sarpogrelate co-treated with Carbidopa] inhibits the reaction [Cisplatin results in increased expression of BAX protein] (PMID 34560070)
- sarpogrelate inhibits the reaction [Cisplatin results in increased expression of BAX protein] (PMID 34560070)
- SC-66 compound promotes the reaction [Cisplatin results in increased expression of BAX protein] (PMID 34687144)
- [SLC39A8 protein affects the susceptibility to Cisplatin] which affects the expression of BAX protein (PMID 30342059)
- SRT1720 inhibits the reaction [Cisplatin results in increased expression of BAX protein] (PMID 37497868)
- [trigonelline co-treated with Cisplatin] results in increased expression of BAX protein (PMID 33148531)
- [tubeimoside I co-treated with Cisplatin] results in increased expression of BAX protein (PMID 21687949)
- [YAP1 protein promotes the reaction [[Cisplatin co-treated with 2,5,7,8-tetramethyl-2R-(4R,8R,12-trimethyltridecyl)chroman-6-yloxy acetic acid] results in increased expression of TP73 protein]] which results in increased expression of BAX protein (PMID 21214929)
- zinc protoporphyrin inhibits the reaction [Cisplatin results in increased expression of BAX protein] (PMID 27815112)
- [Cisplatin co-treated with jinfukang] results in decreased expression of BAZ2B mRNA (PMID 27392435)
- 2,2-bis(hydroxymethyl)-1-azabicyclo(2,2,2,)octan-3-one promotes the reaction [Cisplatin results in increased expression of BBC3 mRNA] (PMID 21109480)
- BBC3 protein results in increased susceptibility to Cisplatin (PMID 16481741, 21532991)
- [[Chlorpyrifos co-treated with decamethrin co-treated with polymarcine co-treated with Glyphosate] results in decreased susceptibility to Cisplatin] which results in decreased expression of BBC3 mRNA (PMID 32800223)
- Cisplatin inhibits the reaction [[HDAC1 protein co-treated with TP63 protein modified form] binds to BBC3 promoter] (PMID 21527555)
- Cisplatin promotes the reaction [TP53 protein results in increased expression of BBC3 mRNA] (PMID 21532991)
- MSH2 protein promotes the reaction [Cisplatin results in increased expression of BBC3 protein] (PMID 21285353)
- nutlin 3 promotes the reaction [Cisplatin results in increased expression of BBC3 mRNA] (PMID 21109480)
- [[Sirolimus co-treated with Cisplatin] results in increased expression of TP73 protein] which results in increased expression of BBC3 protein (PMID 20686837)
- TP53 protein affects the reaction [Cisplatin results in increased expression of BBC3 mRNA] (PMID 29690507)
- TP73 protein modified form promotes the reaction [Cisplatin results in increased expression of BBC3 protein] (PMID 21516125)
- Tretinoin inhibits the reaction [Cisplatin results in increased expression of BBC3 mRNA] (PMID 21532991)
- xanthohumol promotes the reaction [Cisplatin results in increased expression of BBC3 protein] (PMID 35259468)
- [Cisplatin co-treated with jinfukang] results in increased expression of BBLN mRNA (PMID 27392435)
- [Cisplatin co-treated with jinfukang] results in increased expression of BBS1 mRNA (PMID 27392435)
- [Cisplatin co-treated with jinfukang] results in increased expression of BBS2 mRNA (PMID 27392435)
- [Cisplatin co-treated with jinfukang] results in decreased expression of BBS9 mRNA (PMID 27392435)
- BCAM protein affects the susceptibility to Cisplatin (PMID 16217747)
- BCAR1 protein results in increased susceptibility to Cisplatin (PMID 21291860, 21720550)
- Cisplatin affects the reaction [Piroxicam results in decreased expression of BCAR3 mRNA] (PMID 21858171)
- [Cisplatin co-treated with jinfukang] results in decreased expression of BCAR3 mRNA (PMID 27392435)
- BCAS4 protein affects the susceptibility to Cisplatin (PMID 16217747)
- Cisplatin promotes the reaction [Piroxicam results in decreased expression of BCCIP mRNA] (PMID 21858171)
- [Cisplatin co-treated with jinfukang] results in increased expression of BCHE mRNA (PMID 27392435)
- [Cisplatin co-treated with jinfukang] results in increased expression of BCKDHA mRNA (PMID 27392435)
- [Cisplatin co-treated with jinfukang] results in increased expression of BCKDHB mRNA (PMID 27392435)
- [Cisplatin co-treated with jinfukang] results in increased expression of BCKDK mRNA (PMID 27392435)
- 6-hydroxy-2,5,7,8-tetramethylchroman-2-carboxylic acid inhibits the reaction [Cisplatin results in decreased expression of BCL2 protein] (PMID 37497868)
- [andrographolide co-treated with Cisplatin] results in decreased expression of BCL2 mRNA (PMID 24563380)
- astilbin inhibits the reaction [Cisplatin results in decreased expression of BCL2 protein] (PMID 29471006)
- BCL2 inhibits the reaction [Cisplatin results in increased cleavage of CASP3 protein] (PMID 21618512)
- BCL2 inhibits the reaction [Cisplatin results in increased cleavage of CASP9 protein] (PMID 21618512)
- BCL2 inhibits the reaction [Cisplatin results in increased cleavage of PARP1 protein] (PMID 21618512)
- BCL2 protein inhibits the reaction [[Cisplatin co-treated with FASLG protein] results in increased activity of CASP3 protein] (PMID 17574045)
- BCL2 protein inhibits the reaction [[Cisplatin co-treated with FASLG protein] results in increased activity of CASP8 protein] (PMID 17574045)
- BCL2 protein inhibits the reaction [[Cisplatin co-treated with FASLG protein] results in increased activity of CASP9 protein] (PMID 17574045)
- BCL2 protein results in decreased susceptibility to Cisplatin (PMID 16009487, 20162574, 21160028)
- BCL2 protein results in decreased susceptibility to [Cisplatin co-treated with Etoposide] (PMID 15917659)
- BCL2 results in decreased susceptibility to Cisplatin (PMID 10896673, 21618512)
- [Berberine co-treated with Cisplatin] results in decreased expression of BCL2 protein (PMID 36070022)
- Carbidopa inhibits the reaction [Cisplatin results in decreased expression of BCL2 protein] (PMID 34560070)
- [[Chlorpyrifos co-treated with decamethrin co-treated with polymarcine co-treated with Glyphosate] results in decreased susceptibility to Cisplatin] which results in increased expression of BCL2 mRNA (PMID 32800223)
- [[Chlorpyrifos co-treated with decamethrin co-treated with polymarcine co-treated with Glyphosate] results in decreased susceptibility to Cisplatin] which results in increased expression of BCL2 protein (PMID 32800223)
- chrysin inhibits the reaction [Cisplatin results in increased expression of BCL2 protein] (PMID 25770930)
- [[Cisplatin co-treated with 2,5,7,8-tetramethyl-2R-(4R,8R,12-trimethyltridecyl)chroman-6-yloxy acetic acid] results in increased expression of TP73 protein] which results in decreased expression of BCL2 mRNA (PMID 21214929)
- [[Cisplatin co-treated with 2,5,7,8-tetramethyl-2R-(4R,8R,12-trimethyltridecyl)chroman-6-yloxy acetic acid] results in increased expression of TP73 protein] which results in decreased expression of BCL2 protein (PMID 21214929)
- [Cisplatin co-treated with Pemetrexed co-treated with Valproic Acid] results in decreased expression of BCL2 protein (PMID 19351772)
- [Cisplatin co-treated with Pemetrexed co-treated with Vorinostat] results in decreased expression of BCL2 protein (PMID 19351772)
- [Cisplatin co-treated with Quercetin] results in decreased expression of BCL2 protein (PMID 16082193)
- Cisplatin promotes the reaction [jinfukang results in decreased expression of BCL2 mRNA] (PMID 27392435)
- Cisplatin promotes the reaction [Metformin results in decreased expression of BCL2 protein] (PMID 21388661)
- Cisplatin promotes the reaction [Oleanolic Acid results in decreased expression of BCL2 protein] (PMID 31306688)
- Cisplatin promotes the reaction [Roflumilast results in decreased expression of BCL2 mRNA] (PMID 33757793)
- Cisplatin promotes the reaction [Roflumilast results in decreased expression of BCL2 protein] (PMID 33757793)
- Cisplatin promotes the reaction [SC-66 compound results in decreased expression of BCL2 protein] (PMID 34687144)
- [Cisplatin results in decreased susceptibility to Cisplatin] which results in increased expression of BCL2 protein (PMID 21130731)
- [Cisplatin results in increased expression of MIR630] which results in decreased expression of BCL2 mRNA (PMID 21274007)
- [CXCL8 results in increased expression of BCL2 mRNA] which results in decreased susceptibility to Cisplatin (PMID 21742513)
- [CXCL8 results in increased expression of BCL2 protein] which results in decreased susceptibility to Cisplatin (PMID 21742513)
- Dexamethasone inhibits the reaction [Cisplatin results in decreased expression of BCL2 mRNA] (PMID 21940343)
- Dexamethasone inhibits the reaction [Cisplatin results in decreased expression of BCL2 protein] (PMID 21940343)
- [Estradiol results in increased expression of BCL2 mRNA] which results in increased susceptibility to Cisplatin (PMID 28323900)
- GJA1 protein affects the reaction [Cisplatin results in decreased expression of BCL2 protein] (PMID 34785303)
- [Glycyrrhizic Acid co-treated with Cisplatin] results in decreased expression of BCL2 mRNA (PMID 37659683)
- hesperetin promotes the reaction [Cisplatin results in increased expression of BCL2 protein] (PMID 31153982)
- ING4 protein promotes the reaction [Cisplatin results in decreased expression of BCL2 protein] (PMID 21052098)
- Inositol inhibits the reaction [Cisplatin results in decreased expression of BCL2 protein] (PMID 37863467)
- jinfukang promotes the reaction [Cisplatin results in decreased expression of BCL2 mRNA] (PMID 27392435)
- madecassoside inhibits the reaction [Cisplatin results in decreased expression of BCL2 mRNA] (PMID 37087747)
- Melatonin inhibits the reaction [Cisplatin affects the expression of BCL2 protein] (PMID 24799992)
- [MIR205 mRNA results in increased susceptibility to Cisplatin] which results in decreased expression of BCL2 protein (PMID 29464002)
- [MIR342 mRNA results in increased susceptibility to Cisplatin] which results in decreased expression of BCL2 protein (PMID 29464002)
- [MIR497 results in decreased expression of BCL2 protein] which results in increased susceptibility to Cisplatin (PMID 21258880)
- Noscapine promotes the reaction [Cisplatin results in decreased expression of BCL2 protein] (PMID 20674069)
- Oleanolic Acid promotes the reaction [Cisplatin results in decreased expression of BCL2 protein] (PMID 31306688)
- Omeprazole inhibits the reaction [Cisplatin results in decreased expression of BCL2 protein] (PMID 30452898)
- [Paclitaxel results in increased phosphorylation of BCL2 protein] which results in increased susceptibility to Cisplatin (PMID 12709826)
- [Proadifen co-treated with Cisplatin] results in decreased expression of BCL2 protein (PMID 26721606)
- [Quercetin results in increased susceptibility to Cisplatin] which results in decreased expression of BCL2 protein (PMID 16619537)
- RASAL2 protein inhibits the reaction [Cisplatin results in decreased expression of BCL2 protein] (PMID 34826200)
- Roflumilast promotes the reaction [Cisplatin results in decreased expression of BCL2 mRNA] (PMID 33757793)
- Roflumilast promotes the reaction [Cisplatin results in decreased expression of BCL2 protein] (PMID 33757793)
- Ropivacaine promotes the reaction [Cisplatin results in decreased expression of BCL2 protein] (PMID 39053794)
- [sarpogrelate co-treated with Carbidopa] inhibits the reaction [Cisplatin results in decreased expression of BCL2 protein] (PMID 34560070)
- sarpogrelate inhibits the reaction [Cisplatin results in decreased expression of BCL2 protein] (PMID 34560070)
- SC-66 compound promotes the reaction [Cisplatin results in decreased expression of BCL2 protein] (PMID 34687144)
- [SLC39A8 protein affects the susceptibility to Cisplatin] which affects the expression of BCL2 protein (PMID 30342059)
- SRT1720 inhibits the reaction [Cisplatin results in decreased expression of BCL2 protein] (PMID 37497868)
- tetraarsenic tetrasulfide promotes the reaction [Cisplatin results in decreased expression of BCL2 protein] (PMID 26586936)
- [Theophylline co-treated with Cisplatin] results in decreased expression of BCL2 protein (PMID 10891529, 15645133)
- [TNFSF10 protein co-treated with Cisplatin] results in decreased expression of BCL2 protein (PMID 21252285)
- [trigonelline co-treated with Cisplatin] results in decreased expression of BCL2 protein (PMID 33148531)
- [tubeimoside I co-treated with Cisplatin] results in decreased expression of BCL2 protein (PMID 21687949)
- Y 27632 inhibits the reaction [Cisplatin results in decreased expression of BCL2 mRNA] (PMID 20878077)
- [YAP1 protein promotes the reaction [[Cisplatin co-treated with 2,5,7,8-tetramethyl-2R-(4R,8R,12-trimethyltridecyl)chroman-6-yloxy acetic acid] results in increased expression of TP73 protein]] which results in decreased expression of BCL2 protein (PMID 21214929)
- BCL2L1 protein inhibits the reaction [CLPTM1L mutant form results in increased susceptibility to Cisplatin] (PMID 22675468)
- BCL2L1 protein results in decreased susceptibility to Cisplatin (PMID 16020667)
- BCL2L1 protein results in decreased susceptibility to [Cisplatin co-treated with Etoposide] (PMID 15917659)
- BCL2L1 results in decreased susceptibility to Cisplatin (PMID 21849418)
- [Cisplatin co-treated with acetyl-11-ketoboswellic acid] results in decreased expression of BCL2L1 protein (PMID 32562082)
- [Cisplatin co-treated with Quercetin] results in decreased expression of BCL2L1 protein (PMID 16082193)
- Cisplatin promotes the reaction [Metformin results in decreased expression of BCL2L1 protein] (PMID 21388661)
- Cisplatin promotes the reaction [Proadifen results in decreased expression of BCL2L1 protein] (PMID 26721606)
- [Cisplatin results in decreased susceptibility to Cisplatin] which results in increased expression of BCL2L1 mRNA (PMID 30871063)
- [CLPTM1L mutant form results in increased susceptibility to Cisplatin] which results in decreased expression of BCL2L1 protein (PMID 22675468)
- [CXCL8 results in increased expression of BCL2L1 mRNA] which results in decreased susceptibility to Cisplatin (PMID 21742513)
- [CXCL8 results in increased expression of BCL2L1 protein] which results in decreased susceptibility to Cisplatin (PMID 21742513)
- Dexamethasone inhibits the reaction [Cisplatin results in decreased expression of BCL2L1 mRNA] (PMID 21940343)
- Dexamethasone inhibits the reaction [Cisplatin results in decreased expression of BCL2L1 protein] (PMID 21940343)
- ING4 protein promotes the reaction [Cisplatin results in decreased expression of BCL2L1 protein] (PMID 21052098)
- LGALS3 inhibits the reaction [Cisplatin results in increased degradation of BCL2L1 protein] (PMID 21821001)
- Proadifen promotes the reaction [Cisplatin results in decreased expression of BCL2L1 protein] (PMID 26721606)
- [Quercetin results in increased susceptibility to Cisplatin] which results in decreased expression of BCL2L1 protein (PMID 16619537)
- RELA protein mutant form inhibits the reaction [Cisplatin results in decreased expression of BCL2L1 mRNA] (PMID 21737676)
- RELA protein mutant form inhibits the reaction [Cisplatin results in decreased expression of BCL2L1 protein] (PMID 21737676)
- [TNFSF10 protein co-treated with Cisplatin] results in decreased expression of BCL2L1 protein (PMID 21252285)
- Cisplatin promotes the reaction [jinfukang results in decreased expression of BCL2L10 mRNA] (PMID 27392435)
- jinfukang promotes the reaction [Cisplatin results in decreased expression of BCL2L10 mRNA] (PMID 27392435)
- [Cisplatin co-treated with jinfukang] results in increased expression of BCL2L11 mRNA (PMID 27392435)
- Sirolimus promotes the reaction [Cisplatin results in increased expression of BCL2L11 mRNA] (PMID 21092744)
- [Cisplatin results in increased expression of MIR630] which results in decreased expression of BCL2L2 mRNA (PMID 21274007)
- [Cisplatin co-treated with Paclitaxel] results in increased expression of BCL6 mRNA (PMID 20705681)
- [Piroxicam co-treated with Cisplatin] results in decreased expression of BCLAF1 mRNA (PMID 21858171)
- [Cisplatin co-treated with jinfukang] results in increased expression of BCO2 mRNA (PMID 27392435)
- [Cisplatin co-treated with jinfukang] results in decreased expression of BCOR mRNA (PMID 27392435)
- [Cisplatin co-treated with jinfukang] results in decreased expression of BCYRN1 mRNA (PMID 27392435)
- [Cisplatin co-treated with jinfukang] results in decreased expression of BDKRB2 mRNA (PMID 27392435)
- Cisplatin promotes the reaction [jinfukang results in decreased expression of BDNF mRNA] (PMID 27392435)
- jinfukang promotes the reaction [Cisplatin results in decreased expression of BDNF mRNA] (PMID 27392435)
- 3-methyladenine inhibits the reaction [ginsenoside Rg3 inhibits the reaction [Cisplatin results in decreased expression of BECN1 protein]] (PMID 34423507)
- [acetyl-11-ketoboswellic acid co-treated with Cisplatin] results in decreased expression of BECN1 protein (PMID 32562082)
- BECN1 affects the reaction [NACC1 affects the susceptibility to Cisplatin] (PMID 21743489)
- BECN1 mutant form results in increased susceptibility to Cisplatin (PMID 24817946)
- Chloroquine inhibits the reaction [Cisplatin results in increased expression of BECN1 protein] (PMID 25987058)
- Cisplatin inhibits the reaction [Melatonin results in increased expression of BECN1 protein] (PMID 24799992)
- ginsenoside Rg3 inhibits the reaction [Cisplatin results in decreased expression of BECN1 protein] (PMID 34423507)
- LGALS1 protein affects the reaction [Cisplatin results in increased expression of BECN1 protein] (PMID 30365942)
- [Cisplatin co-treated with jinfukang] results in decreased expression of BEGAIN mRNA (PMID 27392435)
- [Cisplatin co-treated with jinfukang] results in decreased expression of BEND3P3 mRNA (PMID 27392435)
- [Cisplatin co-treated with jinfukang] results in decreased expression of BEST3 mRNA (PMID 27392435)
- [Cisplatin co-treated with jinfukang] results in increased expression of BEX4 mRNA (PMID 27392435)
- [Cisplatin co-treated with jinfukang] results in increased expression of BHLHA15 mRNA (PMID 27392435)
- [Cisplatin co-treated with jinfukang] results in decreased expression of BHLHE41 mRNA (PMID 27392435)
- [Cisplatin co-treated with Panobinostat] affects the expression of BHLHE41 mRNA (PMID 21791302)
- [Cisplatin co-treated with jinfukang] results in decreased expression of BICC1 mRNA (PMID 27392435)
- [Cisplatin co-treated with jinfukang] results in decreased expression of BICD1 mRNA (PMID 27392435)
- [Cisplatin co-treated with jinfukang] results in increased expression of BICDL1 mRNA (PMID 27392435)
- [Cisplatin co-treated with jinfukang] results in decreased expression of BICDL2 mRNA (PMID 27392435)
- [Cisplatin co-treated with jinfukang] results in increased expression of BICDL3P mRNA (PMID 27392435)
- [Cisplatin co-treated with jinfukang] results in decreased expression of BICRA mRNA (PMID 27392435)
- Acetylcysteine inhibits the reaction [[Cisplatin co-treated with FASLG protein] results in decreased expression of BID protein] (PMID 17574045)
- [andrographolide co-treated with Cisplatin] results in increased expression of BID mRNA (PMID 24563380)
- [Cisplatin co-treated with FASLG protein] results in decreased expression of BID protein (PMID 17574045)
- [Cisplatin co-treated with fisetin] results in increased cleavage of BID protein (PMID 21216935)
- [Cisplatin co-treated with jinfukang] results in increased expression of BID mRNA (PMID 27392435)
- [Cisplatin co-treated with Pemetrexed] results in increased cleavage of BID protein (PMID 19351772)
- Cisplatin inhibits the reaction [CASP8 protein results in increased cleavage of BID protein] (PMID 19590723)
- [TNFSF10 protein co-treated with Cisplatin] results in increased cleavage of BID protein (PMID 21252285)
- Cisplatin affects the localization of and affects the expression of BIK protein (PMID 26059411)
- Y 27632 inhibits the reaction [Cisplatin results in increased expression of BIK mRNA] (PMID 20878077)
- [BIN1 protein results in decreased activity of PARP1 protein] which results in increased susceptibility to Cisplatin (PMID 21447800)
- BIN1 protein results in increased susceptibility to Cisplatin (PMID 21447800)
- [Cisplatin co-treated with jinfukang] results in increased expression of BIN1 mRNA (PMID 27392435)
- BIRC2 protein results in decreased susceptibility to Cisplatin (PMID 10815900, 14654915, 16142363)
- BIRC3 protein results in decreased susceptibility to Cisplatin (PMID 14654915)
- BIRC5 protein results in decreased susceptibility to Cisplatin (PMID 11911975, 14654915, 15981204)
- BIRC5 protein results in decreased susceptibility to [Cisplatin co-treated with Etoposide] (PMID 15917659, 16382892)
- [Cisplatin co-treated with fisetin] results in decreased expression of BIRC5 protein (PMID 21216935)
